Butyrate on Mitochondrial Apoptotic Pathway
Effects of Intestinal Microbial–Elaborated Butyrate on Oncogenic Signaling Pathways. Jiezhong Chen, et al. Nutrients. 2019 May;11(5):1026. PMC6566851, F2

Effects of Butyrate on Mitochondrial Apoptotic Pathway. Butyrate inhibits anti-apoptotic protein Bcl-2 but increases pro-apoptotic protein Bax to cause cytochrome release from mitochondria. This leads to Apaf-1 oligomerization and apoptosome formation, causing procaspase-9 activation and procaspase 3 cleavage for apoptosis. Abbreviations: Apaf-1, apoptotic activating factor-1; Bcl-2, B-cell lymphoma 2; Bax, Bcl-2-associated X protein.

Text mining of the figure suggests these Homo sapiens genes: BCL2, CASP8, APAF1, BAX, CASP9, CASP10, CASP12, CASP14, CASP1, CASP2, CASP3, CASP6, CASP7, CASP5, CASP4
